Organism: Aspergillus flavus (strain ATCC 200026 / FGSC A1120 / IAM 13836 / NRRL 3357 / JCM 12722 / SRRC 167)

Member: Probable alpha-L-arabinofuranosidase A, gene abfA, UniProt B8NKA3, EC 3.2.1.55
  Hydrolysis of terminal non-reducing alpha-L-arabinofuranoside residues in alpha-L-arabinosides.
  Location: Secreted
Member: Probable alpha-L-arabinofuranosidase B, gene abfB, UniProt B8N7I7, EC 3.2.1.55
  Hydrolysis of terminal non-reducing alpha-L-arabinofuranoside residues in alpha-L-arabinosides.
  Location: Secreted
  Function: Alpha-L-arabinofuranosidase involved in the degradation of arabinoxylan, a major component of plant hemicellulose. Able to hydrolyze 1,5-, 1,3- and 1,2-alpha-linkages not only in L-arabinofuranosyl oligosaccharides, but also in polysaccharides containing terminal non-reducing L-arabinofuranoses in side chains, like L-arabinan, arabinogalactan and arabinoxylan (By similarity).
Member: Probable alpha-L-arabinofuranosidase C, gene abfC, UniProt B8NIX4, EC 3.2.1.55
  Hydrolysis of terminal non-reducing alpha-L-arabinofuranoside residues in alpha-L-arabinosides.
  Location: Secreted
Member: Probable arabinan endo-1,5-alpha-L-arabinosidase A, gene abnA, UniProt B8NDL1, EC 3.2.1.99
  Endohydrolysis of (1->5)-alpha-arabinofuranosidic linkages in (1->5)-arabinans.
  Location: Secreted
  Function: Endo-1,5-alpha-L-arabinanase involved in degradation of pectin. Its preferred substrate is linear 1,5-alpha-L-arabinan (By similarity).
Member: Probable arabinan endo-1,5-alpha-L-arabinosidase B, gene abnB, UniProt B8N803, EC 3.2.1.99
  Endohydrolysis of (1->5)-alpha-arabinofuranosidic linkages in (1->5)-arabinans.
  Location: Secreted
Member: Probable arabinan endo-1,5-alpha-L-arabinosidase C, gene abnC, UniProt B8NMD3, EC 3.2.1.99
  Endohydrolysis of (1->5)-alpha-arabinofuranosidic linkages in (1->5)-arabinans.
  Location: Secreted

Pathway: L-arabinan degradation (glycan metabolism) in Aspergillus flavus (strain ATCC 200026 / FGSC A1120 / IAM 13836 / NRRL 3357 / JCM 12722 / SRRC 167).
